Organism: Escherichia coli K-12 MG1655
General function: transcription, DNA-templated
Specific function: Idn operon regulator. May repress gntKU and gntT genes when growing on L-idonate.

## Gene Ontology
Function: D-gluconate metabolic process; DNA binding; sequence-specific DNA binding transcription factor activity; transcription, DNA-templated

Protein: HTH-type transcriptional regulator IdnR (idnR, b4264, UniProt P39343)